# neuromedin u
Organism: Homo sapiens
Source: HGNC, functional category of intercellular communication
Parent category: receptor

Members (2):
1. NMUR1, NMUR2